Organism: Homo sapiens

Steps in order:

(1) Phosphorylation of Cdc25C at Ser216 by CHEK2
ATP + Cdc25C -> p-S216-CDC25C + ADP
Compartment: nucleoplasm
Catalysed by: p-S,3T-CHEK2, protein serine/threonine kinase activity (EC 2.7.11.-)
Cdc25C is negatively regulated by phosphorylation on Ser 216, the 14-3-3-binding site. This is an important regulatory mechanism used by cells to block mitotic entry under normal conditions and after DNA damage (Chaturvedi et al, 1999; Bulavin et al., 2003).
Where:
  p-S216-CDC25C: with O-phospho-L-serine at 216
  p-S,3T-CHEK2: with O-phospho-L-threonine at 68, O-phospho-L-serine at 379, O-phospho-L-threonine at 383, O-phospho-L-threonine at 387
References, PMID: 12766774, 10435585
Follows, from another pathway: p-T68-CHEK2 autophosphorylates; TP53 and E2F4 inhibit CDC25C expression
Next: step 2

(2) p-S216-CDC25C translocates to the cytosol
p-S216-CDC25C [nucleoplasm] -> p-S216-CDC25C [cytosol]
Phosphorylated CDC25C translocates to the cytoplasm. Phosphorylation at serine residue S216 is not a prerequisite for translocation to the cytoplasm (Dalal et al., 1999).
References, PMID: 10330186
Follows, from another pathway: Phosphorylation of Cdc25C at Ser 216 by Chk1; p-T774-PKN1 phosphorylates CDC25C
Next: step 3

(3) Association of p-S216-CDC25C with 14-3-3 proteins
p-S216-CDC25C + 14-3-3 dimer -> p-S216-CDC25C:14-3-3 protein complex
Compartment: cytosol
CDC25C is phosphorylated by CHK1 at ser-216 (Blasina et al.,1999 ) resulting in both inhibition of the CDC25 phosphatase activity and creation of a 14-3-3 docking site (Peng et al., 1997). Association of 14-3-3 proteins with phosphorylated CDC25C (p-S216-CDC25C) is thought to result in retention of this complex within the cytoplasm (Dalal et al., 1999; Graves et al, 2001).
Where:
  14-3-3 dimer = any of YWHAH dimer, YWHAG dimer, SFN dimer, YWHAQ dimer, YWHAZ dimer, YWHAB dimer, YWHAE dimer
  YWHAH dimer = complex of 2 YWHAH
  YWHAG dimer = complex of 2 YWHAG
  SFN dimer = complex of 2 SFN
  YWHAQ dimer = complex of 2 YWHAQ
  YWHAZ dimer = complex of 2 YWHAZ
  YWHAB dimer = complex of 2 YWHAB
  YWHAE dimer = complex of 2 YWHAE
  p-S216-CDC25C:14-3-3 protein complex = complex of p-S216-CDC25C, 14-3-3 dimer
References, PMID: 11313932, 9889122, 10330186, 9278512
Follows, from another pathway: p-T774-PKN1 phosphorylates CDC25C

(4) Phosphorylation of Wee1 kinase by Chk1
Wee1 + ATP -> ADP + p-WEE1
Compartment: nucleoplasm
Catalysed by: p-S317,S345-CHEK1, protein serine/threonine kinase activity (EC 2.7.11.-)
Phosphorylation of Wee1 by Chk1 stimulates Wee1 kinase activity.
Where:
  p-WEE1: with phosphorylated residue
  p-S317,S345-CHEK1: with O-phospho-L-serine at 317, O-phospho-L-serine at 345
Follows, from another pathway: Recruitment and activation of Chk1
Next: step 5

(5) Wee1-mediated phosphorylation of Cyclin B1:phospho-Cdc2 complexes
CCNB1:p-T14,T161-CDK1 + ATP -> CCNB1:p-T14,Y15,T161-CDK1 + ADP
Compartment: nucleoplasm
Catalysed by: Wee1, protein tyrosine kinase activity (EC 2.7.10.2)
Inhibited by: p-S-CCNA:p-T161-CDK1
WEE1, a nuclear kinase, phosphorylates cyclin B1:Cdc2 (CCNB1:CDK1) on tyrosine 15 (Y15), inactivating the complex (Parker and Piwnica-Worms 1992, McGowan and Russell 1993, Watanabe et al., 1995). The complex of cyclin B2 and Cdc2 (CCNB2:CDK1) is also phosphorylated on Y15 (Galaktionov and Beach 1991). Two-dimensional gel electrophoresis of protein extracts of cycling human cells has shown that CDK1 triple phosphorylated at T14, Y15, and T161 is the most abundant form of CDK1 that co-immunoprecipitates with CCNA2 or CCNB1, and Y15 phosphorylation of CDK1 was confirmed to be WEE1-dependent (Coulonval et al. 2011).
CCNA:CDK1-mediated phosphorylation of WEE1 inhibiting WEE1 kinase activity and facilitates the activation of CCNB:CDK1 complexes (Deibler and Kirschner 2010).
Where:
  CCNB1:p-T14,T161-CDK1 = complex of p-T14,T161-CDK1, CCNB1
  p-T14,T161-CDK1: with O-phospho-L-threonine at 14, O-phospho-L-threonine at 161
  CCNB1:p-T14,Y15,T161-CDK1 = complex of CCNB1, p-T14,Y15,T161-CDK1
  p-T14,Y15,T161-CDK1: with O-phospho-L-threonine at 161, O-phospho-L-threonine at 14, O4'-phospho-L-tyrosine at 15
  p-S-CCNA:p-T161-CDK1 = any of p-S154-CCNA2:p-T161-CDK1, p-S183-CCNA1:p-T161-CDK1
  p-S154-CCNA2:p-T161-CDK1 = complex of p-S154-CCNA2, p-T161-CDK1
  p-S154-CCNA2: with O-phospho-L-serine at 154
  p-T161-CDK1: with O-phospho-L-threonine at 161
  p-S183-CCNA1:p-T161-CDK1 = complex of p-S183-CCNA1, p-T161-CDK1
  p-S183-CCNA1: with O-phospho-L-serine at 183
References, PMID: 8428596, 1384126, 21900495, 1836978, 20347419, 7743995
Follows, from another pathway: CAK phosphorylates CDK1 bound to CCNB1
Leads on, in another pathway, to: Dephosphorylation of nuclear Cyclin B1:phospho-Cdc2 (Thr 14, Tyr15) complexes by Cdc25 phosphatases; Translocation of Cyclin B1:phospho-Cdc2 to the cytoplasm

Members (15): CCNA1, CCNA2, CCNB1, CDC25C, CDK1, CHEK1, CHEK2, SFN, WEE1, YWHAB, YWHAE, YWHAG, YWHAH, YWHAQ, YWHAZ

These steps make up the pathway: Chk1/Chk2(Cds1) mediated inactivation of Cyclin B:Cdk1 complex
Reactome R-HSA-75035

Parent pathway: G2/M DNA damage checkpoint

DNA damage induced activation of the checkpoint kinases Chk1/Chk2(Cds1) results in the conversion and/or maintenance of CyclinB:Cdc2 complex in its Tyrosine 15 phosphorylated (inactive) state. Cdc2 activity is regulated by a balance between the phosphorylation and dephosphorylation by the Wee1/Myt1 kinase and Cdc25 phosphatase. Inactivation of the Cyclin B:Cdc2 complex likely involves both inactivation of Cdc25 and/or stimulation of Wee1/Myt1 kinase activity.